Pathway figure: Definition of Early Transcriptional Circuitry Involved in Light-Induced Reversal of PIF-Imposed Repression of Photomorphogenesis in Young Arabidopsis Seedlings
Paper: Definition of Early Transcriptional Circuitry Involved in Light-Induced Reversal of PIF-Imposed Repression of Photomorphogenesis in Young Arabidopsis Seedlings. Pablo Leivar, et al. Plant Cell. 2009 Nov;21(11):3535-3553. PMC2798328, F4

Caption: Genome-Wide Patterns of Rapidly Rc Light–Responsive and PIF-Regulated Gene Expression Reveal Pathway Convergence on Potential Target Genes.Three-way comparison of SSTF genes responding to 1 h Rc (WT-D versus WT-R1), long-term (2d)-Rc (WT-D versus WT-Rc), and to the pifq mutations in darkness (WT-D versus pifq-D). Classification of the genes as induced (B) or repressed (C) is based on the direction of the response, relative to WT-D, elicited by each genotype treatment combination. A small group of 25 genes in Classes 4 to 7 were designated as ambiguous as the direction of the response relative to WT-D differed between WT-R1, WT-Rc, and/or pifqD. These genes are listed in Supplemental Data Set 5 online and were excluded from the analysis shown in (B) and (C). The mean fold change in expression relative to WT-D (set at unity) for all genes in each class is shown in the bar graphs in (B) and (C). Error bars represent the mean standard error for the genes averaged for each genotype treatment combination. Percentage of genes having a G-box in the 3-kb upstream regulatory sequence is indicated in parenthesis.(A) Venn diagram showing comparison among all genes in the three different sets of SSTF differentially regulated genes (left panel). This comparison between genes responding to WT-R1, WT-Rc, and pifq-D resulted in the definition of seven classes of responsive genes (right panel) corresponding to the sectors of the diagram (circled numbers in red). The number of genes in each sector/class is indicated in black.(B) Induced genes. The number of induced genes in each class is indicated by the black numbers in each sector of the Venn diagram. The gene lists are in Supplemental Data Set 3 online.(C) Repressed genes. The number of repressed genes in each class is indicated by the black numbers in each sector of the Venn diagram. The gene lists are in Supplemental Data Set 4 online.
